Organism: Pseudomonas putida (Arthrobacter siderocapsulatus)

Member: Alkane 1-monooxygenase, gene alkB, UniProt Q9WWW6, EC 1.14.15.3
  octane + 2 reduced [rubredoxin] + O2 + 2 H(+) = 2 oxidized [rubredoxin] + octan-1-ol + H2O [RHEA:19341]
  Cofactors: Fe(3+)
  Location: Cell inner membrane; Multi-pass membrane protein
Member: Rubredoxin-2, gene alkF, UniProt Q9WWW5
  Cofactors: Fe(3+)
  Location: Cytoplasm
  Function: Involved in the hydrocarbon hydroxylating system, which transfers electrons from NADH to rubredoxin reductase and then through rubredoxin to alkane 1 monooxygenase.
Member: Rubredoxin-1, gene alkG, UniProt Q9WWW4
  Cofactors: Fe(3+)
  Location: Cytoplasm
  Function: Involved in the hydrocarbon hydroxylating system, which transfers electrons from NADH to rubredoxin reductase and then through rubredoxin to alkane 1 monooxygenase.
Member: HTH-type transcriptional regulator AlkS, gene alkS, UniProt Q9L4M7
  Function: May act as a transcriptional regulator of AlkB.
Member: Rubredoxin-NAD(+) reductase, gene alkT, UniProt Q9L4M8, EC 1.18.1.1
  2 reduced [rubredoxin] + NAD(+) + H(+) = 2 oxidized [rubredoxin] + NADH [RHEA:18597]
  Cofactors: FAD
  Location: Cytoplasm

Pathway: alkane degradation (hydrocarbon metabolism) in Pseudomonas putida (Arthrobacter siderocapsulatus).
